Possible Homo sapiens genes, matched automatically to the figure's text: CGAS, 100187907, TBK1, IRF3
Possible Mus musculus genes, matched automatically to the figure's text: Cgas, Tbk1, Irf3

Caption: The cGAS-cGAMP-STING Pathway and Human Cytomegalovirus Immunoevasive Methods. The cGAS-cGAMP-STING pathway is activated after cGAS detects abnormal double-stranded DNA in the cytosol. cGAS produces cGAMP, which stimulates the translocation of STING to the golgi, where it oligomerizes. STING recruits TBK1, which then autophosphorylates and phosphorylates STING. STING recruits IRF3 to create a STING/TBK1/IRF3 complex. TBK1 then phosphorylates IRF3, which dissociates from the complex, dimerizes, and translocates to the nucleus. Once there, it stimulates interferon transcription. UL42 inhibits cGAS and promotes TRAPβ degradation via lysosomes. UL94 inhibits STING dimerization and prevents STING from recruiting TBK1. UL35 inhibits TBK1. IE86 facilitates the proteasomal degradation of STING.
Paper: Evasion of the Host Immune Response by Betaherpesviruses. Daniel G. Sausen, et al. Int J Mol Sci. 2021 Jul;22(14):7503. PMC8306455, F2
Pathway figure: Evasion of the Host Immune Response by Betaherpesviruses
